A lipid-related gene of Saccharomyces cerevisiae S288c (LIPID MAPS Proteome Database).

Function: Probable receptor, which is involved in metabolic pathways that regulate lipid metabolism such as fatty acid oxidation
Function: Probable receptor, which is involved in metabolic pathways that regulate lipid metabolism such as fatty acid oxidation. {ECO:0000269 PubMed:11916977}.
Induction: Regulated by OAF1 and PIP2. Highly expressed in presence of glucose. Expressed at lower level in presence of glycerol or glycerol and oleate. Highly expressed in the presence of saturated fatty-acids such as myristate
Induction: Regulated by OAF1 and PIP2. Highly expressed in presence of glucose. Expressed at lower level in presence of glycerol or glycerol and oleate. Highly expressed in the presence of saturated fatty-acids such as myristate. {ECO:0000269 PubMed:9774671}.
Similarity: Belongs to the ADIPOR family
Similarity: Belongs to the ADIPOR family. {ECO:0000305}.
Subcellular Location: Membrane; Multi-pass membrane protein.
GO function: peptide receptor activity (ISS)
GO process: cellular zinc ion homeostasis (IMP); fatty acid metabolic process (IEA); negative regulation of transcription from RNA polymerase II promoter (IDA); response to toxic substance (IMP); signal transduction (ISS)
GO component: integral component of membrane (IEA); plasma membrane (IDA)
Domains: AdipoR/Haemolysin-III-related

Together, these records describe IZH2, Izh2p (Saccharomyces cerevisiae S288c).